Regulated entity: CHRNA7
Type: protein
Organism: Homo sapiens
Identifier: P36544
Protein name: Neuronal acetylcholine receptor subunit alpha-7

Curated causal relations that act on it:
acetylcholine (small molecule) up-regulates the activity of CHRNA7 by chemical activation.
  Evidence (PMID 27167578): Here, we demonstrate a role for α7 nAChR/G protein interaction in the activation of the small (monomeric) RhoA GTPase leading to cytoskeletal changes during neurite growth. Treatment of PC12 cells with the α7 nAChR agonist choline or PNU-282987 was associated with an increase in RhoA activity and an inhibition in neurite growth.

SRC (Proto-oncogene tyrosine-protein kinase Src) down-regulates CHRNA7 by phosphorylation at Tyr386 (ASNGNLLyIGFRGLD), Tyr442 (KILEEVRyIANRFRC).
  Evidence (PMID 16251431; Homo sapiens): ?7 Neuronal nicotinic acetylcholine receptors are negatively regulated by tyrosine phosphorylation and src-family kinases
  Evidence (PMID 16251431; Homo sapiens, neuron): Alpha7 neuronal nicotinic acetylcholine receptors are negatively regulated by tyrosine phosphorylation and src-family kinasesmutant alpha7 nachrs lacking cytoplasmic loop tyrosine residues because of alanine replacement of tyr-386 and tyr-442 were more active than wild-type receptorsexpression of active src reduced _7 nachr activity